MNXR192586: reaction in the MetaNetX namespace

Reaction: 2 Vitamin B12r + A + 2 H2O = AH2 + 2 aquacob(III)alamin
Not balanced or not checked.
Compounds:
- Vitamin B12r (MNXM1104738; seedM:cpd00423), C62H87CoN13O14P, charge -1, SMILES CC1=C(C)C=C2C(=C1)N1C=[N+]2[C@H]2O[C@H](CO)[C@@H](OP(=O)([O-])O[C@H](C)CNC(=O)CC[C@@]3(C)C4=C(C)C5=[N+]6C(=CC7=C(CCC(N)=O)[C@](C)(CC(N)=O)C8=C(C)C9=[N+]%10[C@@](C)([C@@H]([C@@H]3CC(N)=O)N4[Co-3]16%10N78)[C@@](C)(CC(N)=O)[C@@H]9CCC(N)=O)C(C)(C)[C@@H]5CCC(N)=O)[C@H]2O
- A (MNXM35; chebi:13193), H4*, charge 0, SMILES [H][*]([H])([H])[H]
- H2O (WATER; mnx:WATER), H2O, charge 0, SMILES [H]O[H]
- AH2 (MNXM1105763; chebi:17499), H4*, charge 0, SMILES [H][*]([H])([H])[H]
- aquacob(III)alamin (MNXM1106042; chebi:15852), C62H90CoN13O15P, charge 1, SMILES CC1=C(C)C=C2C(=C1)N1C=[N+]2[Co-3]234([OH2+])N5C6=C(C)C7=[N+]2C(=CC2=[N+]3C(=C(C)C3=[N+]4[C@@](C)([C@H]5[C@H](CC(N)=O)[C@@]6(C)CCC(=O)NC[C@@H](C)OP(=O)([O-])O[C@H]4[C@@H](O)[C@@H]1O[C@@H]4CO)[C@@](C)(CC(N)=O)[C@@H]3CCC(N)=O)[C@@](C)(CC(N)=O)[C@@H]2CCC(N)=O)C(C)(C)[C@@H]7CCC(N)=O

The same reaction in each source database:
- Rhea 20752: 2 cob(II)alamin + A + 2 H2O + 2 H(+) = 2 aquacob(III)alamin + AH2
